Porphyrin and chlorophyll metabolism in Clostridium luticellarii
Subsystem of Scott2024 - Genome-scale metabolic model of Clostridium luticellarii (BioModels MODEL2411260001), a genome-scale metabolic model of Clostridium luticellarii. It holds 26 reactions and 21 genes.
The model assigns no subsystems; reactions are grouped by the KEGG pathway of their KEGG reaction, so a group may be only a fragment of its pathway.

- Adenosyl-cobyric acid + 1-Aminopropan-2-ol + ATP -> Adenosyl cobinamide + ADP + H+ + Phosphate in the cytosol. Adenosylcobinamide-phosphate synthase (EC 6.3.1.10), encoded by CLJU_RS15775.
- Adenosyl cobinamide + ATP -> Adenosyl cobinamide phosphate + ADP + H+ in the cytosol. Adenosyl cobinamide kinase (EC 2.7.1.156), encoded by CLJU_RS17490.
- Adenosyl cobinamide phosphate + GTP + H+ -> Adenosine-GDP-cobinamide + Diphosphate in the cytosol. Adenosyl cobinamide phosphate guanyltransferase (EC 2.7.7.62), encoded by CLJU_RS17490.
- Adenosine-GDP-cobinamide + N1-(alpha-D-ribosyl)-5,6-dimethylbenzimidazole -> Adenosylcobalamin + GMP + H+ in the cytosol. Adenosylcobalamin 5'-phosphate synthase (EC 2.7.8.26), encoded by CLJU_RS17495.
- ATP + Cob(I)alamin + H+ <-> Adenosylcobalamin + Inorganic triphosphate in the cytosol. Cob(I)alamin adenosyltransferase (EC 2.5.1.17), encoded by CLJU_RS15680.
- S-Adenosyl-L-methionine + Cobalt-precorrin 3 -> S-Adenosyl-L-homocysteine + Cobalt-precorrin 4 in the cytosol. Precorrin-3B C17-methyltransferase (EC 2.1.1.131), encoded by CLJU_RS15700.
- Cobalt-precorrin 8 <-> Cobyrinate in the cytosol. Precorrin-8X methylmutase (EC 5.4.99.60), encoded by cbiC.
- S-Adenosyl-L-methionine + Precorrin 3B -> S-Adenosyl-L-homocysteine + 3 H+ + Precorrin 4 in the cytosol. Precorrin-3B C17-methyltransferase (EC 2.1.1.131), encoded by CLJU_RS15700.
- S-Adenosyl-L-methionine + Precorrin 4 -> S-Adenosyl-L-homocysteine + H+ + Precorrin 5 in the cytosol. Precorrin-4 C11-methyltransferase (EC 2.1.1.133), encoded by cbiF.
- 5,6-Dimethylbenzimidazole + Nicotinate D-ribonucleotide -> N1-(5-Phospho-alpha-D-ribosyl)-5,6-dimethylbenzimidazole + H+ + Nicotinate in the cytosol. Nicotinate-nucleotide dimethylbenzimidazole phosphoribosyltransferase (EC 2.4.2.21), encoded by cobT.
- N1-(5-Phospho-alpha-D-ribosyl)-5,6-dimethylbenzimidazole + H2O -> Phosphate + N1-(alpha-D-ribosyl)-5,6-dimethylbenzimidazole in the cytosol. Alpha-ribazole 5-phosphate phosphatase (EC 3.1.3.73), encoded by CLJU_RS17500.
- H+ + Nicotinamide adenine dinucleotide phosphate - reduced + Precorrin 6A -> Nicotinamide adenine dinucleotide phosphate + Precorrin 6B in the cytosol. Precorrin-6A reductase (EC 1.3.1.54), encoded by CLJU_RS15690.
- 2 S-Adenosyl-L-methionine + Precorrin 6B -> 2 S-Adenosyl-L-homocysteine + CO2 + 2 H+ + Precorrin 8 in the cytosol. Precorrin-6Y C5,15-methyltransferase (decarboxylating) (EC 2.1.1.132), encoded by CLJU_RS15725 and CLJU_RS15720.
- H+ + Precorrin 8 -> Hydrogenobyrinate in the cytosol. Precorrin-8X methylmutase (EC 5.4.99.61), encoded by cbiC.
- H+ + L-Threonine O-3-phosphate -> D-1-Aminopropan-2-ol O-phosphate + CO2 in the cytosol. L threonine phosphate decarboxylase (EC 4.1.1.81), encoded by CLJU_RS15770.
- Adenosyl-cobyric acid + D-1-Aminopropan-2-ol O-phosphate + ATP -> Adenosyl cobinamide phosphate + ADP + H+ + Phosphate in the cytosol. Adenosylcobinamide-phosphate synthase (EC 6.3.1.10), encoded by CLJU_RS15775.
- L-Glutamate 1-semialdehyde <-> 5-Amino-4-oxopentanoate in the cytosol. Glutamate-1-semialdehyde aminotransferase (EC 5.4.3.8), encoded by CLJU_RS02195.
- 2 5-Amino-4-oxopentanoate -> 2 H2O + H+ + Porphobilinogen in the cytosol. Porphobilinogen synthase (EC 4.2.1.24), encoded by CLJU_RS15750.
- H2O + 4 Porphobilinogen -> Hydroxymethylbilane + 4 Ammonium in the cytosol. Hydroxymethylbilane synthase (EC 2.5.1.61, 4.3.1.8), encoded by CLJU_RS15760.
- Hydroxymethylbilane -> H2O + Uroporphyrinogen III in the cytosol. Uroporphyrinogen-III synthase (EC 4.2.1.75), encoded by CLJU_RS15755.
- 2 S-Adenosyl-L-methionine + Uroporphyrinogen III -> 2 S-Adenosyl-L-homocysteine + Dihydrosirohydrochlorin + H+ in the cytosol. Uroporphyrinogen methyltransferase (EC 2.1.1.107), encoded by CLJU_RS15755.
- S-Adenosyl-L-methionine + Dihydrosirohydrochlorin -> S-Adenosyl-L-homocysteine + H+ + Precorrin 3 A in the cytosol. Precorrin-2 C20-methyltransferase (EC 2.1.1.130), encoded by CLJU_RS15715.
- Dihydrosirohydrochlorin + Nicotinamide adenine dinucleotide -> H+ + Nicotinamide adenine dinucleotide - reduced + Sirohydrochlorin in the cytosol. Sirohydrochlorin dehydrogenase (NAD) (EC 1.3.1.76), encoded by CLJU_RS15765.
- Fe2+ + Sirohydrochlorin -> 3 H+ + Siroheme in the cytosol. Sirohydrochlorin ferrochelatase (EC 4.99.1.4), encoded by CLJU_RS15765.
- L-Glutamyl-tRNA(Glu) + H+ + Nicotinamide adenine dinucleotide phosphate - reduced -> L-Glutamate 1-semialdehyde + Nicotinamide adenine dinucleotide phosphate + TRNA (Glu) in the cytosol. Glutamyl-tRNA reductase (EC 1.2.1.70), encoded by CLJU_RS02190.
- ATP + L-Glutamate + TRNA (Glu) -> AMP + L-Glutamyl-tRNA(Glu) + Diphosphate in the cytosol. Glutamyl-tRNA synthetase (EC 6.1.1.17, 6.1.1.24), encoded by CLJU_RS06575.

Genes: CLJU_RS17490, CLJU_RS15775, CLJU_RS17495, CLJU_RS15680, CLJU_RS15700, cbiC, CLJU_RS02195, CLJU_RS02190, CLJU_RS06575, CLJU_RS15760, CLJU_RS15715, cbiF, cobT, CLJU_RS15690, CLJU_RS15725, CLJU_RS15720, CLJU_RS17500, CLJU_RS15765, CLJU_RS15770, CLJU_RS15750, CLJU_RS15755